Pralsetinib Predicted Metabolism Pathway new (PW176120)

Organism: Homo sapiens
Category: Metabolic

Proteins
Cytochrome P450 3A4 (CYP3A4, P08684)

Compounds and other labels in the diagram
Liver

Summary
Metabolites of Pralsetinib are predicted with biotransformer.

References
PMID 35536252